Organism: Mus musculus (Mouse)

Member: 3-ketoacyl-CoA thiolase, mitochondrial, gene Acaa2, UniProt Q8BWT1, EC 2.3.1.16, 2.3.1.9, 3.1.2.-, 3.1.2.1, 3.1.2.2
  an acyl-CoA + acetyl-CoA <=> a 3-oxoacyl-CoA + CoA [RHEA:21564]
  2 acetyl-CoA <=> acetoacetyl-CoA + CoA [RHEA:21036]
  acetyl-CoA + H2O => acetate + CoA + H(+) [RHEA:20289]
  propanoyl-CoA + H2O => propanoate + CoA + H(+) [RHEA:40103]
  butanoyl-CoA + H2O => butanoate + CoA + H(+) [RHEA:40111]
  hexanoyl-CoA + H2O => hexanoate + CoA + H(+) [RHEA:40115]
  octanoyl-CoA + H2O => octanoate + CoA + H(+) [RHEA:30143]
  decanoyl-CoA + H2O => decanoate + CoA + H(+) [RHEA:40059]
  dodecanoyl-CoA + H2O => dodecanoate + CoA + H(+) [RHEA:30135]
  tetradecanoyl-CoA + H2O => tetradecanoate + CoA + H(+) [RHEA:40119]
  hexadecanoyl-CoA + H2O => hexadecanoate + CoA + H(+) [RHEA:16645]
  Location: Mitochondrion
  Function: In the production of energy from fats, this is one of the enzymes that catalyzes the last step of the mitochondrial beta-oxidation pathway, an aerobic process breaking down fatty acids into acetyl-CoA. Using free coenzyme A/CoA, catalyzes the thiolytic cleavage of medium- to long-chain unbranched 3-oxoacyl-CoAs into acetyl-CoA and a fatty acyl-CoA shortened by two carbon atoms. Also catalyzes the condensation of two acetyl-CoA molecules into acetoacetyl-CoA and could be involved in the production of ketone bodies. Also displays hydrolase activity on various fatty acyl-CoAs (By similarity). Thereby, could be responsible for the production of acetate in a side reaction to beta-oxidation (By similarity). Abolishes BNIP3-mediated apoptosis and mitochondrial damage (By similarity).
  Evidence for the pathway: by similarity
Member: Acyl-CoA dehydrogenase family member 11, gene Acad11, UniProt Q80XL6, EC 1.3.8.8
  a long-chain 2,3-saturated fatty acyl-CoA + oxidized [electron-transfer flavoprotein] + H(+) => a long-chain (2E)-enoyl-CoA + reduced [electron-transfer flavoprotein] [RHEA:17721]
  Cofactors: FAD
  Location: Peroxisome. Mitochondrion membrane
  Function: Functions as an atypical peroxisomal acyl-CoA dehydrogenase (ACAD) that contributes to the catabolism of 4-hydroxy fatty acyl-CoAs by catalyzing their conversion into 4-hydroxy-trans-2-enoyl-CoA intermediates compatible with beta-oxidation. The underlying mechanism is proposed to involve sequential enzymatic steps including ATP-dependent phosphorylation of the 4-hydroxy group to form 4-phosphohydroxyacyl-CoA (such as 4-phosphodocosahexaenoyl-CoA), and subsequent conversion into trans-2-enoyl-CoAs (such as (2E)-docosaheptaenoyl-CoA), thereby enabling entry of 4-hydroxy fatty acids into peroxisomal beta-oxidation. Preferentially acts on medium- to very long-chain 4-hydroxyacyl-CoAs in this pathway (PubMed:39174697, PubMed:40537578). Can also function as a conventional ACAD by participating in the classic fatty acid beta-oxidation (FAO) pathway, in the central nervous system (CNS), and to a lesser extent in the liver. Catalyzes the first step of FAO, consisting in the proR-proR stereospecific alpha,beta-dehydrogenation of fatty acyl-CoA thioesters using the electron transfer flavoprotein (ETF) as their physiologic electron acceptor, in both the cerebellum and the liver. Displays overlapping FAO activity with ACADV and ACADL, but plays a major role in tissues where it is the predominant long-chain ACAD, such as the CNS, where together with ACAD9 it accommodates the full spectrum of long-chain fatty acid substrates (By similarity).
  Evidence for the pathway: by similarity
Member: Acetyl-CoA acetyltransferase, mitochondrial, gene Acat1, UniProt Q8QZT1, EC 2.3.1.9
  2 acetyl-CoA <=> acetoacetyl-CoA + CoA [RHEA:21036]
  propanoyl-CoA + acetyl-CoA <=> 2-methyl-3-oxobutanoyl-CoA + CoA [RHEA:30719]
  Regulation: Activated by potassium ions, but not sodium ions.
  Location: Mitochondrion
  Evidence for the pathway: by similarity
Member: Carnitine O-palmitoyltransferase 1, liver isoform, gene Cpt1a, UniProt P97742, EC 2.3.1.21, 2.3.1.-
  (R)-carnitine + hexadecanoyl-CoA => O-hexadecanoyl-(R)-carnitine + CoA [RHEA:12661] PMID:16169268, PMID:17030509
  succinyl-CoA + L-lysyl-[protein] = N(6)-succinyl-L-lysyl-[protein] + CoA + H(+) [RHEA:16261]
  Regulation: Inhibited by malonyl-CoA.
  Location: Mitochondrion outer membrane; Multi-pass membrane protein
  Function: Catalyzes the transfer of the acyl group of long-chain fatty acid-CoA conjugates onto carnitine, an essential step for the mitochondrial uptake of long-chain fatty acids and their subsequent beta-oxidation in the mitochondrion (PubMed:16169268, PubMed:17030509). Plays an important role in hepatic triglyceride metabolism (By similarity).
  Function: Catalyzes the transfer of the acyl group of long-chain fatty acid-CoA conjugates onto carnitine, an essential step for the mitochondrial uptake of long-chain fatty acids and their subsequent beta-oxidation in the mitochondrion (PubMed:16169268, PubMed:17030509). Also possesses a lysine succinyltransferase activity that can regulate enzymatic activity of substrate proteins such as ENO1 and metabolism independent of its classical carnitine O-palmitoyltransferase activity (By similarity). Plays an important role in hepatic triglyceride metabolism (By similarity). Also plays a role in inducible regulatory T-cell (iTreg) differentiation once activated by butyryl-CoA that antagonizes malonyl-CoA-mediated CPT1A repression (PubMed:34035164). Sustains the IFN-I response by recruiting ZDHCC4 to palmitoylate MAVS at the mitochondria leading to MAVS stabilization and activation (By similarity). Promotes ROS-induced oxidative stress in liver injury via modulation of NFE2L2 and NLRP3-mediated signaling pathways (PubMed:32893669).
Member: Carnitine O-palmitoyltransferase 1, muscle isoform, gene Cpt1b, UniProt Q924X2, EC 2.3.1.21
  (R)-carnitine + hexadecanoyl-CoA => O-hexadecanoyl-(R)-carnitine + CoA [RHEA:12661]
  Location: Mitochondrion outer membrane; Multi-pass membrane protein
Member: Carnitine O-palmitoyltransferase 2, mitochondrial, gene Cpt2, UniProt P52825, EC 2.3.1.21
  O-hexadecanoyl-(R)-carnitine + CoA => (R)-carnitine + hexadecanoyl-CoA [RHEA:12661]
  octanoyl-CoA + (R)-carnitine = O-octanoyl-(R)-carnitine + CoA [RHEA:17177]
  decanoyl-CoA + (R)-carnitine = O-decanoyl-(R)-carnitine + CoA [RHEA:44828]
  dodecanoyl-CoA + (R)-carnitine = O-dodecanoyl-R-carnitine + CoA [RHEA:40279]
  tetradecanoyl-CoA + (R)-carnitine = O-tetradecanoyl-(R)-carnitine + CoA [RHEA:44832]
  (R)-carnitine + octadecanoyl-CoA = O-octadecanoyl-(R)-carnitine + CoA [RHEA:44840]
  eicosanoyl-CoA + (R)-carnitine = O-eicosanoyl-(R)-carnitine + CoA [RHEA:44844]
  (9Z)-tetradecenoyl-CoA + (R)-carnitine = O-(9Z)-tetradecenoyl-(R)-carnitine + CoA [RHEA:44848]
  (5Z)-tetradecenoyl-CoA + (R)-carnitine = O-(5Z)-tetradecenoyl-(R)-carnitine + CoA [RHEA:44852]
  (R)-carnitine + (9Z)-octadecenoyl-CoA = O-(9Z)-octadecenoyl-(R)-carnitine + CoA [RHEA:44856]
  4,8-dimethylnonanoyl-CoA + (R)-carnitine = O-4,8-dimethylnonanoyl-(R)-carnitine + CoA [RHEA:44860]
  Location: Mitochondrion inner membrane; Peripheral membrane protein; Matrix side
  Evidence for the pathway: by similarity
Member: Peroxisomal carnitine O-octanoyltransferase, gene Crot, UniProt Q9DC50, EC 2.3.1.137
  octanoyl-CoA + (R)-carnitine = O-octanoyl-(R)-carnitine + CoA [RHEA:17177] PMID:15492013
  4,8-dimethylnonanoyl-CoA + (R)-carnitine = O-4,8-dimethylnonanoyl-(R)-carnitine + CoA [RHEA:44860]
  Location: Peroxisome
  Function: Beta-oxidation of fatty acids. The highest activity concerns the C6 to C10 chain length substrate.
Member: Delta(3,5)-Delta(2,4)-dienoyl-CoA isomerase, mitochondrial, gene Ech1, UniProt O35459, EC 5.3.3.21
  a (3E,5Z)-dienoyl-CoA => a (2E,4E)-(5,6-saturated)-dienoyl-CoA [RHEA:45240]
  (3E,5Z)-octadienoyl-CoA => (2E,4E)-octadienoyl-CoA [RHEA:45244]
  (3E,5Z,8Z,11Z,14Z)-eicosapentaenoyl-CoA => (2E,4E,8Z,11Z,14Z)-eicosapentaenoyl-CoA [RHEA:45224]
  (3E,5Z)-tetradecadienoyl-CoA => (2E,4E)-tetradecadienoyl-CoA [RHEA:47468]
  (3E,5Z,8Z)-tetradecatrienoyl-CoA => (2E,4E,8Z)-tetradecatrienoyl-CoA [RHEA:84515]
  (3E,5Z,8Z,11Z)-tetradecatetraenoyl-CoA => (2E,4E,8Z,11Z)-tetradecatetraenoyl-CoA [RHEA:84543]
  Location: Mitochondrion. Peroxisome
  Function: Auxiliary enzyme in the beta-oxidation of mono- and polyunsaturated fatty acids. Together with the 2,4-dienoyl-CoA reductase (DECR) and the Enoyl-CoA delta isomerase 1 (ECI1) they allow reentrance of the enoyl-CoA into the beta-oxidation cycle (By similarity). Able to isomerize 3-trans,5-cis-dienoyl-CoA (3E,5Z-dienoyl-CoA) to 2-trans,4-trans-dienoyl-CoA (2E,4E-dienoyl-CoA), a crucial step in the beta-oxidation of unsaturated fatty acids with double bonds at odd position (By similarity). Based on its established catalytic mechanism, it is predicted to act also on other fatty acids besides those tested experimentally (By similarity).
  Evidence for the pathway: by similarity
Member: Enoyl-CoA hydratase, mitochondrial, gene Echs1, UniProt Q8BH95, EC 4.2.1.17, 5.3.3.8
  a (2E)-enoyl-CoA + H2O => a (3S)-3-hydroxyacyl-CoA [RHEA:16105]
  a (3E)-enoyl-CoA => a 4-saturated (2E)-enoyl-CoA [RHEA:45228]
  (3E)-hexenoyl-CoA => (2E)-hexenoyl-CoA [RHEA:45736]
  (2E)-butenoyl-CoA + H2O => (3S)-3-hydroxybutanoyl-CoA [RHEA:26558]
  3-methylbut-2-enoyl-CoA + H2O => 3-hydroxyisovaleryl-CoA [RHEA:31079]
  acryloyl-CoA + H2O => 3-hydroxypropanoyl-CoA [RHEA:26518]
  (2E)-butenoyl-CoA + H2O => 3-hydroxybutanoyl-CoA [RHEA:45584]
  2-methylpropenoyl-CoA + H2O => (S)-3-hydroxyisobutanoyl-CoA [RHEA:31175]
  (2E)-hexenoyl-CoA + H2O => (3S)-hydroxyhexanoyl-CoA [RHEA:30547]
  (2E)-decenoyl-CoA + H2O => (3S)-hydroxydecanoyl-CoA [RHEA:31191]
  Location: Mitochondrion matrix
  Function: Converts unsaturated trans-2-enoyl-CoA species ((2E)-enoyl-CoA) to the corresponding (3S)-3-hydroxyacyl-CoA species through addition of a water molecule to the double bond. Catalyzes the hydration of medium- and short-chained fatty enoyl-CoA thioesters from 4 carbons long (C4) up to C16 (By similarity). Has high substrate specificity for crotonyl-CoA ((2E)-butenoyl-CoA) and moderate specificity for acryloyl-CoA, 3-methylcrotonyl-CoA (3-methyl-(2E)-butenoyl-CoA) and methacrylyl-CoA ((2E)-2-methylpropenoyl-CoA). Can bind tiglyl-CoA (2-methylcrotonoyl-CoA), but hydrates only a small amount of this substrate (By similarity). Plays a key role in the beta-oxidation spiral of short- and medium-chain fatty acid oxidation. At a lower rate than the hydratase reaction, catalyzes the isomerase reaction of trans-3-enoyl-CoA species (such as (3E)-hexenoyl-CoA) to trans-2-enoyl-CoA species (such as (2E)-hexenoyl-CoA), which are subsequently hydrated to 3(S)-3-hydroxyacyl-CoA species (such as (3S)-hydroxyhexanoyl-CoA) (By similarity).
  Evidence for the pathway: by similarity
Member: Enoyl-CoA delta isomerase 1, mitochondrial, gene Eci1, UniProt P42125, EC 5.3.3.8
  a (3Z)-enoyl-CoA = a 4-saturated (2E)-enoyl-CoA [RHEA:45900]
  a (3E)-enoyl-CoA => a 4-saturated (2E)-enoyl-CoA [RHEA:45228]
  (3Z)-octenoyl-CoA => (2E)-octenoyl-CoA [RHEA:46044]
  (3Z)-tetradecenoyl-CoA => (2E)-tetradecenoyl-CoA [RHEA:29847]
  (3Z)-dodecenoyl-CoA => (2E)-dodecenoyl-CoA [RHEA:23716]
  (3Z)-hexenoyl-CoA => (2E)-hexenoyl-CoA [RHEA:45748]
  (3Z)-decenoyl-CoA => (2E)-decenoyl-CoA [RHEA:77195]
  (3E)-hexadecenoyl-CoA => (2E)-hexadecenoyl-CoA [RHEA:83231]
  (3E)-decenoyl-CoA => (2E)-decenoyl-CoA [RHEA:45752]
  (3E)-tetradecenoyl-CoA => (2E)-tetradecenoyl-CoA [RHEA:47476]
  (3E,5Z)-tetradecadienoyl-CoA => (2E,5Z)-tetradecadienoyl-CoA [RHEA:47464]
  (2E,5Z,8Z)-tetradecatrienoyl-CoA => (3E,5Z,8Z)-tetradecatrienoyl-CoA [RHEA:84487]
  (3E,8Z)-tetradecadienoyl-CoA => (2E,8Z)-tetradecadienoyl-CoA [RHEA:84547]
  (2E,5Z,8Z,11Z)-tetradecatetraenoyl-CoA => (3E,5Z,8Z,11Z)-tetradecatetraenoyl-CoA [RHEA:84491]
  (3E,8Z,11Z)-tetradecatrienoyl-CoA => (2E,8Z,11Z)-tetradecatrienoyl-CoA [RHEA:84555]
  (3E,7Z)-decadienoyl-CoA => (2E,7Z)-decadienoyl-CoA [RHEA:84559]
  (2E,5Z)-octadienoyl-CoA => (3E,5Z)-octadienoyl-CoA [RHEA:49932]
  (3E)-octenoyl-CoA => (2E)-octenoyl-CoA [RHEA:49852]
  (3E,7Z,10Z)-hexadecatrienoyl-CoA => (2E,7Z,10Z)-hexadecatrienoyl-CoA [RHEA:84563]
  (3E,7Z,10Z,13Z)-hexadecatetraenoyl-CoA => (2E,7Z,10Z,13Z)-hexadecatetraenoyl-CoA [RHEA:84843]
  Location: Mitochondrion matrix
  Evidence for the pathway: by similarity
Member: Enoyl-CoA delta isomerase 2, gene Eci2, UniProt Q9WUR2, EC 5.3.3.8
  a (3Z)-enoyl-CoA => a 4-saturated (2E)-enoyl-CoA [RHEA:45900] PMID:24344334
  a (3E)-enoyl-CoA => a 4-saturated (2E)-enoyl-CoA [RHEA:45228] PMID:24344334
  (3E)-nonenoyl-CoA => (2E)-nonenoyl-CoA [RHEA:46068] PMID:24344334
  (3Z)-tetradecenoyl-CoA => (2E)-tetradecenoyl-CoA [RHEA:29847]
  (3E)-tetradecenoyl-CoA => (2E)-tetradecenoyl-CoA [RHEA:47476]
  (3E)-octenoyl-CoA => (2E)-octenoyl-CoA [RHEA:49852]
  (3Z)-octenoyl-CoA => (2E)-octenoyl-CoA [RHEA:46044]
  (3E)-hexadecenoyl-CoA => (2E)-hexadecenoyl-CoA [RHEA:83231]
  (3Z)-decenoyl-CoA => (2E)-decenoyl-CoA [RHEA:77195]
  (3Z)-dodecenoyl-CoA => (2E)-dodecenoyl-CoA [RHEA:23716]
  (3E)-decenoyl-CoA => (2E)-decenoyl-CoA [RHEA:45752]
  Location: [Isoform 1]: Mitochondrion. [Isoform 2]: Peroxisome matrix
  Function: Auxiliary enzyme in the beta-oxidation of mono- and polyunsaturated fatty acids. Together with the 2,4-dienoyl-CoA reductase (DECR) and the Delta(3,5)-Delta(2,4)-dienoyl-CoA isomerase (ECH), they allow the reentrance of the enoyl-CoA into the beta-oxidation cycle (PubMed:24344334). Able to isomerize both 3-cis (3Z) and 3-trans (3E) double bonds into the 2-trans (2E) form in a range of fatty enoyl-CoA species, with a preference for (3E)-enoyl-CoAs over (3Z)-enoyl-CoAs (PubMed:24344334). Based on its established catalytic mechanism, it is predicted to act also on other fatty acids besides those tested experimentally (Probable).
  Evidence for the pathway: experimental (PMID:24344334)
Member: Peroxisomal bifunctional enzyme, gene Ehhadh, UniProt Q9DBM2, EC 4.2.1.17, 5.3.3.8, 1.1.1.35
  a (2E)-enoyl-CoA + H2O => a (3S)-3-hydroxyacyl-CoA [RHEA:16105] PMID:17442273, PMID:24075987
  a 4-saturated-(3S)-3-hydroxyacyl-CoA => a (3E)-enoyl-CoA + H2O [RHEA:20724]
  a (3Z)-enoyl-CoA => a 4-saturated (2E)-enoyl-CoA [RHEA:45900]
  a (3E)-enoyl-CoA => a 4-saturated (2E)-enoyl-CoA [RHEA:45228]
  a (3S)-3-hydroxyacyl-CoA + NAD(+) => a 3-oxoacyl-CoA + NADH + H(+) [RHEA:22432] PMID:17442273, PMID:24075987
  (2E)-2-methylbut-2-enoyl-CoA + H2O => (2S,3S)-3-hydroxy-2-methylbutanoyl-CoA [RHEA:31119]
  (2E)-dodecenedioyl-CoA + H2O => (3S)-hydroxydodecanedioyl-CoA [RHEA:39075] PMID:24075987
  (3S)-hydroxydodecanedioyl-CoA + NAD(+) => 3-oxododecanedioyl-CoA + NADH + H(+) [RHEA:39079] PMID:24075987
  (2E)-octenedioyl-CoA + H2O => (3S)-hydroxyoctanedioyl-CoA [RHEA:22532] PMID:17442273, PMID:24075987
  (3S)-hydroxyoctanedioyl-CoA + NAD(+) => 3-oxooctanedioyl-CoA + NADH + H(+) [RHEA:22848] PMID:17442273, PMID:24075987
  (2E)-decenedioyl-CoA + H2O => (3S)-hydroxydecanedioyl-CoA [RHEA:39091] PMID:24075987
  (3S)-hydroxydecanedioyl-CoA + NAD(+) => 3-oxodecanedioyl-CoA + NADH + H(+) [RHEA:39095] PMID:24075987
  (2E)-tetradecenedioyl-CoA + H2O => (3S)-hydroxytetradecanedioyl-CoA [RHEA:40207] PMID:17442273
  (3S)-hydroxytetradecanedioyl-CoA + NAD(+) => 3-oxotetradecanedioyl-CoA + NADH + H(+) [RHEA:40211] PMID:17442273
  (2E,5Z)-tetradecadienoyl-CoA => (3E,5Z)-tetradecadienoyl-CoA [RHEA:47464]
  (2E,5Z)-octadienoyl-CoA => (3E,5Z)-octadienoyl-CoA [RHEA:49932]
  (3S)-hydroxydecanoyl-CoA + NAD(+) => 3-oxodecanoyl-CoA + NADH + H(+) [RHEA:31187]
  (3E)-decenoyl-CoA => (2E)-decenoyl-CoA [RHEA:45752]
  (3Z)-hexenoyl-CoA => (2E)-hexenoyl-CoA [RHEA:45748]
  (3E)-hexenoyl-CoA => (2E)-hexenoyl-CoA [RHEA:45736]
  (2E)-decenoyl-CoA + H2O => (3S)-hydroxydecanoyl-CoA [RHEA:31191]
  (2E)-hexenoyl-CoA + H2O => (3S)-hydroxyhexanoyl-CoA [RHEA:30547]
  (3S)-hydroxyhexadecanoyl-CoA + NAD(+) => 3-oxohexadecanoyl-CoA + NADH + H(+) [RHEA:31159]
  (2E)-hexadecenoyl-CoA + H2O => (3S)-hydroxyhexadecanoyl-CoA [RHEA:31163]
  (2E)-hexadecenedioyl-CoA + H2O => (3S)-hydroxyhexadecanedioyl-CoA [RHEA:40259]
  (3S)-hydroxyhexadecanedioyl-CoA + NAD(+) => 3-oxohexadecanedioyl-CoA + NADH + H(+) [RHEA:40267]
  Regulation: Enzyme activity enhanced by acetylation.
  Location: Peroxisome
  Function: Peroxisomal trifunctional enzyme possessing 2-enoyl-CoA hydratase, 3-hydroxyacyl-CoA dehydrogenase, and delta 3, delta 2-enoyl-CoA isomerase activities. Catalyzes two of the four reactions of the long chain fatty acids peroxisomal beta-oxidation pathway (PubMed:17442273, PubMed:24075987). Can also use branched-chain fatty acids such as 2-methyl-2E-butenoyl-CoA as a substrate, which is hydrated into (2S,3S)-3-hydroxy-2-methylbutanoyl-CoA (By similarity). Optimal isomerase for 2,5 double bonds into 3,5 form isomerization in a range of enoyl-CoA species. Also able to isomerize both 3-cis and 3-trans double bonds into the 2-trans form in a range of enoyl-CoA species (By similarity). With HSD17B4, catalyzes the hydration of trans-2-enoyl-CoA and the dehydrogenation of 3-hydroxyacyl-CoA, but with opposite chiral specificity (Probable). Regulates the amount of medium-chain dicarboxylic fatty acids which are essential regulators of all fatty acid oxidation pathways (PubMed:24075987). Also involved in the degradation of long-chain dicarboxylic acids through peroxisomal beta-oxidation (By similarity).
  Evidence for the pathway: experimental (PMID:17442273, PMID:24075987)
Member: Hydroxyacyl-coenzyme A dehydrogenase, mitochondrial, gene Hadh, UniProt Q61425, EC 1.1.1.35
  a (3S)-3-hydroxyacyl-CoA + NAD(+) = a 3-oxoacyl-CoA + NADH + H(+) [RHEA:22432]
  (3S)-3-hydroxybutanoyl-CoA + NAD(+) = acetoacetyl-CoA + NADH + H(+) [RHEA:30799]
  (3S)-hydroxydecanoyl-CoA + NAD(+) = 3-oxodecanoyl-CoA + NADH + H(+) [RHEA:31187]
  (3S)-hydroxyhexadecanoyl-CoA + NAD(+) = 3-oxohexadecanoyl-CoA + NADH + H(+) [RHEA:31159]
  Location: [Isoform 1]: Mitochondrion matrix. [Isoform 2]: Nucleus. Cytoplasm, cytosol
  Function: Mitochondrial fatty acid beta-oxidation enzyme that catalyzes the third step of the beta-oxidation cycle for medium and short-chain 3-hydroxy fatty acyl-CoAs (C4 to C10) (By similarity). Plays a role in the control of insulin secretion by inhibiting the activation of glutamate dehydrogenase 1 (GLUD1), an enzyme that has an important role in regulating amino acid-induced insulin secretion (PubMed:20670938). Plays a role in the maintenance of normal spermatogenesis through the reduction of fatty acid accumulation in the testes (PubMed:36398584).
  Function: [Isoform 2]: Inhibits cell proliferation.
Member: Trifunctional enzyme subunit alpha, mitochondrial, gene Hadha, UniProt Q8BMS1, EC 2.3.1.-, 4.2.1.17, 1.1.1.211
  a (2E)-enoyl-CoA + H2O => a (3S)-3-hydroxyacyl-CoA [RHEA:16105]
  a long-chain (3S)-3-hydroxy fatty acyl-CoA + NAD(+) => a long-chain 3-oxo-fatty acyl-CoA + NADH + H(+) [RHEA:52656]
  1'-[1,2-diacyl-sn-glycero-3-phospho],3'-[1-acyl-sn-glycero-3-phospho]-glycerol + an acyl-CoA => a cardiolipin + CoA [RHEA:35839]
  (2E)-eicosenoyl-CoA + H2O => (3S)-hydroxyeicosanoyl-CoA [RHEA:78591]
  (2E)-octadecenoyl-CoA + H2O => (3S)-hydroxyoctadecanoyl-CoA [RHEA:78603]
  (2E)-hexadecenoyl-CoA + H2O => (3S)-hydroxyhexadecanoyl-CoA [RHEA:31163]
  (2E)-tetradecenoyl-CoA + H2O => (3S)-hydroxytetradecanoyl-CoA [RHEA:31171]
  (2E)-dodecenoyl-CoA + H2O => (3S)-3-hydroxydodecanoyl-CoA [RHEA:31075]
  (2E)-decenoyl-CoA + H2O => (3S)-hydroxydecanoyl-CoA [RHEA:31191]
  (2E)-octenoyl-CoA + H2O => (3S)-hydroxyoctanoyl-CoA [RHEA:31199]
  (2E)-hexenoyl-CoA + H2O => (3S)-hydroxyhexanoyl-CoA [RHEA:30547]
  (2E,11Z)-eicosadienoyl-CoA + H2O => (3S)-hydroxy-(11Z)-eicosenoyl-CoA [RHEA:83067]
  (2E,9Z)-octadecadienoyl-CoA + H2O => (3S)-hydroxy-(9Z-octadecenoyl)-CoA [RHEA:47424]
  (2E,7Z)-hexadecadienoyl-CoA + H2O => (3S)-hydroxy-(7Z-hexadecenoyl)-CoA [RHEA:47436]
  (2E,5Z)-tetradecadienoyl-CoA + H2O => (3S)-hydroxy-(5Z-tetradecenoyl)-CoA [RHEA:47452]
  (2E,11Z)-octadecadienoyl-CoA + H2O => (3S)-hydroxy-(11Z)-octadecenoyl-CoA [RHEA:83027]
  (2E,9Z)-hexadecadienoyl-CoA + H2O => (3S)-hydroxy-(9Z-hexadecenoyl)-CoA [RHEA:82923]
  (2E,7Z)-tetradecadienoyl-CoA + H2O => (3S)-hydroxy-(7Z)-tetradecenoyl-CoA [RHEA:82995]
  (2E,5Z)-dodecadienoyl-CoA + H2O => (3S)-hydroxy-(5Z)-dodecenoyl-CoA [RHEA:82959]
  (2E,6Z)-hexadecadienoyl-CoA + H2O => (3S)-hydroxy-(6Z)-hexadecenoyl-CoA [RHEA:83147]
  (2E,6Z)-octadecadienoyl-CoA + H2O => (3S)-hydroxy-(6Z)-octadecenoyl-CoA [RHEA:83211]
  (2E,9Z)-eicosadienoyl-CoA + H2O => (3S)-hydroxy-(9Z)-eicosenoyl-CoA [RHEA:83359]
  (2E,7Z)-octadecadienoyl-CoA + H2O => (3S)-hydroxy-(7Z)-octadecenoyl-CoA [RHEA:83375]
  (2E,5Z)-hexadecadienoyl-CoA + H2O => (3S)-hydroxy-(5Z)-hexadecenoyl-CoA [RHEA:83391]
  (2E,9Z,12Z)-octadecatrienoyl-CoA + H2O => (3S)-hydroxy-(9Z,12Z)-octadecadienoyl-CoA [RHEA:84395]
  (2E,7Z,10Z)-hexadecatrienoyl-CoA + H2O => (3S)-hydroxy-(7Z,10Z)-hexadecadienoyl-CoA [RHEA:84399]
  (2E,8Z)-tetradecadienoyl-CoA + H2O => (3S)-hydroxy-(8Z)-tetradecenoyl-CoA [RHEA:84403]
  (2E,6Z)-dodecadienoyl-CoA + H2O => (3S)-hydroxy-(6Z)-dodecenoyl-CoA [RHEA:84407]
  (2E,9Z,12Z,15Z)-octadecatetraenoyl-CoA + H2O => (3S)-hydroxy-(9Z,12Z,15Z)-octadecatrienoyl-CoA [RHEA:84627]
  (2E,7Z,10Z,13Z)-hexadecatetraenoyl-CoA + H2O => (3S)-hydroxy-(7Z,10Z,13Z)-hexadecatrienoyl-CoA [RHEA:84631]
  (2E,8Z,11Z)-tetradecatrienoyl-CoA + H2O => (3S)-hydroxy-(8Z,11Z)-tetradecadienoyl-CoA [RHEA:84655]
  (2E,6Z,9Z)-dodecatrienoyl-CoA + H2O => (3S)-hydroxy-(6Z,9Z)-dodecadienoyl-CoA [RHEA:84659]
  (2E,7Z)-decadienoyl-CoA + H2O => (3S)-hydroxy-(7Z)-decenoyl-CoA [RHEA:84663]
  (2E,6Z,9Z,12Z)-octadecatetraenoyl-CoA + H2O => (3S)-hydroxy-(6Z,9Z,12Z)-octadecatrienoyl-CoA [RHEA:84667]
  (2E,6Z,9Z,12Z,15Z)-octadecapentaenoyl-CoA + H2O => (3S)-hydroxy-(6Z,9Z,12Z,15Z)-octadecatetraenoyl-CoA [RHEA:85127]
  (3S)-hydroxyeicosanoyl-CoA + NAD(+) => 3-oxoeicosanoyl-CoA + NADH + H(+) [RHEA:78731]
  (3S)-hydroxyoctadecanoyl-CoA + NAD(+) => 3-oxooctadecanoyl-CoA + NADH + H(+) [RHEA:78739]
  (3S)-hydroxyhexadecanoyl-CoA + NAD(+) => 3-oxohexadecanoyl-CoA + NADH + H(+) [RHEA:31159]
  (3S)-hydroxytetradecanoyl-CoA + NAD(+) => 3-oxotetradecanoyl-CoA + NADH + H(+) [RHEA:31167]
  (3S)-3-hydroxydodecanoyl-CoA + NAD(+) => 3-oxododecanoyl-CoA + NADH + H(+) [RHEA:31179]
  (3S)-hydroxydecanoyl-CoA + NAD(+) => 3-oxodecanoyl-CoA + NADH + H(+) [RHEA:31187]
  (3S)-hydroxyoctanoyl-CoA + NAD(+) => 3-oxooctanoyl-CoA + NADH + H(+) [RHEA:31195]
  (3S)-hydroxyhexanoyl-CoA + NAD(+) => 3-oxohexanoyl-CoA + NADH + H(+) [RHEA:31143]
  (3S)-hydroxy-(11Z)-eicosenoyl-CoA + NAD(+) => 3-oxo-(11Z)-eicosenoyl-CoA + NADH + H(+) [RHEA:83079]
  (3S)-hydroxy-(9Z-octadecenoyl)-CoA + NAD(+) => 3-oxo-(9Z-octadecenoyl)-CoA + NADH + H(+) [RHEA:47428]
  (3S)-hydroxy-(7Z-hexadecenoyl)-CoA + NAD(+) => 3-oxo-(7Z-hexadecenoyl)-CoA + NADH + H(+) [RHEA:47440]
  (3S)-hydroxy-(5Z-tetradecenoyl)-CoA + NAD(+) => 3-oxo-(5Z-tetradecenoyl)-CoA + NADH + H(+) [RHEA:47456]
  (3S)-hydroxy-(11Z)-octadecenoyl-CoA + NAD(+) => 3-oxo-(11Z)-octadecenoyl-CoA + NADH + H(+) [RHEA:83031]
  (3S)-hydroxy-(9Z-hexadecenoyl)-CoA + NAD(+) => 3-oxo-(9Z-hexadecenoyl)-CoA + NADH + H(+) [RHEA:82931]
  (3S)-hydroxy-(7Z)-tetradecenoyl-CoA + NAD(+) => 3-oxo-(7Z)-tetradecenoyl-CoA + NADH + H(+) [RHEA:82999]
  (3S)-hydroxy-(5Z)-dodecenoyl-CoA + NAD(+) => 3-oxo-(5Z)-dodecenoyl-CoA + NADH + H(+) [RHEA:83003]
  (3S)-hydroxy-(6Z)-hexadecenoyl-CoA + NAD(+) => 3-oxo-(6Z)-hexadecenoyl-CoA + NADH + H(+) [RHEA:83139]
  (3S)-hydroxy-(6Z)-octadecenoyl-CoA + NAD(+) => 3-oxo-(6Z)-octadecenoyl-CoA + NADH + H(+) [RHEA:83215]
  (3S)-hydroxy-(9Z)-eicosenoyl-CoA + NAD(+) => 3-oxo-(9Z)-eicosenoyl-CoA + NADH + H(+) [RHEA:83363]
  (3S)-hydroxy-(7Z)-octadecenoyl-CoA + NAD(+) => 3-oxo-(7Z)-octadecenoyl-CoA + NADH + H(+) [RHEA:83379]
  (3S)-hydroxy-(5Z)-hexadecenoyl-CoA + NAD(+) => 3-oxo-(5Z)-hexadecenoyl-CoA + NADH + H(+) [RHEA:83395]
  (3S)-hydroxy-(9Z,12Z)-octadecadienoyl-CoA + NAD(+) => 3-oxo-(9Z,12Z)-octadecadienoyl-CoA + NADH + H(+) [RHEA:84427]
  (3S)-hydroxy-(7Z,10Z)-hexadecadienoyl-CoA + NAD(+) => 3-oxo-(7Z,10Z)-hexadecadienoyl-CoA + NADH + H(+) [RHEA:84411]
  (3S)-hydroxy-(8Z)-tetradecenoyl-CoA + NAD(+) => 3-oxo-(8Z)-tetradecenoyl-CoA + NADH + H(+) [RHEA:84415]
  (3S)-hydroxy-(6Z)-dodecenoyl-CoA + NAD(+) => 3-oxo-(6Z)-dodecenoyl-CoA + NADH + H(+) [RHEA:84419]
  (3S)-hydroxy-(9Z,12Z,15Z)-octadecatrienoyl-CoA + NAD(+) => 3-oxo-(9Z,12Z,15Z)-octadecatrienoyl-CoA + NADH + H(+) [RHEA:84671]
  (3S)-hydroxy-(7Z,10Z,13Z)-hexadecatrienoyl-CoA + NAD(+) => 3-oxo-(7Z,10Z,13Z)-hexadecatrienoyl-CoA + NADH + H(+) [RHEA:84675]
  (3S)-hydroxy-(8Z,11Z)-tetradecadienoyl-CoA + NAD(+) => 3-oxo-(8Z,11Z)-tetradecadienoyl-CoA + NADH + H(+) [RHEA:84679]
  (3S)-hydroxy-(6Z,9Z)-dodecadienoyl-CoA + NAD(+) => 3-oxo-(6Z,9Z)-dodecadienoyl-CoA + NADH + H(+) [RHEA:84683]
  (3S)-hydroxy-(7Z)-decenoyl-CoA + NAD(+) => 3-oxo-(7Z)-decenoyl-CoA + NADH + H(+) [RHEA:84687]
  (3S)-hydroxy-(6Z,9Z,12Z)-octadecatrienoyl-CoA + NAD(+) => 3-oxo-(6Z,9Z,12Z)-octadecatrienoyl-CoA + NADH + H(+) [RHEA:84691]
  (3S)-hydroxy-(6Z,9Z,12Z,15Z)-octadecatetraenoyl-CoA + NAD(+) => 3-oxo-(6Z,9Z,12Z,15Z)-octadecatetraenoyl-CoA + NADH + H(+) [RHEA:85131]
  1'-[1,2-di-(9Z,12Z-octadecadienoyl)-sn-glycero-3-phospho]-3'-[1-(9Z,12Z-octadecadienoyl)-sn-glycero-3-phospho]-glycerol + hexadecanoyl-CoA => 1'-[1,2-di-(9Z,12Z-octadecadienoyl)-sn-glycero-3-phospho]-3'-[1-(9Z,12Z-octadecadienoyl)-2-hexadecanoyl-sn-glycero-3-phospho]-glycerol + CoA [RHEA:43680]
  1'-[1,2-di-(9Z,12Z-octadecadienoyl)-sn-glycero-3-phospho]-3'-[1-(9Z,12Z-octadecadienoyl)-sn-glycero-3-phospho]-glycerol + (9Z)-octadecenoyl-CoA => 1'-[1,2-di-(9Z,12Z-octadecadienoyl)-sn-glycero-3-phospho]-3'-[1-(9Z,12Z-octadecadienoyl)-2-(9Z-octadecenoyl)-sn-glycero-3-phospho]-glycerol + CoA [RHEA:43676]
  1'-[1,2-di-(9Z,12Z-octadecadienoyl)-sn-glycero-3-phospho]-3'-[1-(9Z,12Z-octadecadienoyl)-sn-glycero-3-phospho]-glycerol + (9Z,12Z)-octadecadienoyl-CoA => 1',3'-bis-[1,2-di-(9Z,12Z-octadecadienoyl)-sn-glycero-3-phospho]-glycerol + CoA [RHEA:43672]
  Location: Mitochondrion. Mitochondrion inner membrane
  Evidence for the pathway: by similarity

Pathway: fatty acid beta-oxidation (lipid metabolism) in Mus musculus (Mouse). (part 1 of 2)
